LCN9 (Homo sapiens): relations recorded in Comparative Toxicogenomics Database
This database curates links between chemicals and genes. Its gene-to-gene pairs are inferred by rule, often only because both genes are linked to the same chemical, so the cited papers may not show a direct effect.

LCN9 is affected by CGP 52608 [PMID 28238834]; benzo[a]pyrene [PMID 27901495]; doxorubicin [PMID 30031762]; valproic acid [PMID 29154799].
LCN9 is in a complex with RORA.